A KEGG ortholog group

Functional classification:
* KEGG Orthology (KO) > Brite Hierarchies > Protein families: signaling and cellular processes > Secretion system
* Secretion system > Type III secretion system > Type III secretion related proteins

Name of this ortholog: type III secretion system protein
KEGG ortholog K22513
Symbol: spaM, invI

Cross-references:
* TC: 3.A.6.1

References:
* Collazo CM et al. Functional analysis of the Salmonella typhimurium invasion genes invl and invJ and identification of a target of the protein secretion apparatus encoded in the  inv locus. Mol Microbiol 15:25-38 (1995) PMID:7752894
